A KEGG ortholog group

Functional classification:
- KEGG Orthology (KO) > Brite Hierarchies > Protein families: genetic information processing > Chaperones and folding catalysts
- Chaperones and folding catalysts > Protein folding catalysts > Protein disulfide isomerase

This ortholog is cytochrome c biogenesis protein CcmG, thiol:disulfide interchange protein DsbE.
KEGG ortholog K02199
Symbol: ccmG, dsbE

Genes in model organisms:
- Escherichia coli K-12 MG1655: ccmG
- Pseudomonas aeruginosa PAO1: ccmG

Cross-references:
- COG: COG0526
- GO: 0006467

References:
- Reid E et al. The Escherichia coli CcmG protein fulfils a specific role in cytochrome c assembly. Biochem J 355:51-8 (2001) doi:10.1042/bj3550051
